MNXR117885: 3,6-dihydronicotinate decarboxylase

Reaction: CO2 (MNXM13) + 1,2-dihydropyrimidine (MNXM97369) = 2 H(+) (MNXM1) + 3,6-dihydronicotinate (MNXM740435)
Mass and charge balanced.
Compounds:
- CO2 (MNXM13; chebi:16526), CO2, charge 0, SMILES O=C=O
- 1,2-dihydropyrimidine (MNXM97369; metacycM:CPD-14075), C5H8N, charge 1, SMILES C1=CC[NH2+]C=C1
- H(+) (MNXM1; mnx:PROTON), H, charge 1, SMILES [H+]
- 3,6-dihydronicotinate (MNXM740435; metacycM:CPD-14074), C6H6NO2, charge -1, SMILES O=C([O-])C1=CCC=NC1

The same reaction in each source database:
- MetaCyc RXN-13058 (3,6-dihydronicotinate decarboxylase): 3,6-dihydronicotinate + 2 H+ => 1,2-dihydropyrimidine + CO2
- ModelSEED rxn23349 (3,6-dihydronicotinate decarboxylase; RXN-13058.c): H+ + 3,6-Dihydronicotinic acid = CO2 + 1,2-dihydropyrimidine
